Disease: Venezuelan equine encephalitis
KEGG disease H01547
Category: Viral infectious disease

Venezuelan equine encephalitis is an infection of the central nervous system caused by Venezuelan equine encephalitis virus (VEEV), an alphavirus in the Togaviridae family of +ssRNA viruses, and transmitted by Ochlerotatus mosquitoes. VEEV was first isolated in 1938 in Venezuela.

Pathogens
  Venezuelan equine encephalitis virus

Parent group
  Mosquito-borne viral encephalitis

Classification
  Human diseases in ICD-11 classification > 01 Certain infectious or parasitic diseases > Viral infections of the central nervous system > 1C8C  Venezuelan equine encephalitis
  Genome-based classification of infectious diseases > Viral infections > Infections caused by +ssRNA viruses
  Infectious diseases by law in Japan [br08406.html]
  Specified pathogens by law in Japan [br08416.html]

Cross-references
  ICD-11: 1C8C
  MeSH: D004685

References
  Taylor KG and Paessler S. Pathogenesis of Venezuelan equine encephalitis. Vet Microbiol 167:145-50 (2013) doi:10.1016/j.vetmic.2013.07.012
  Weaver SC et al. Venezuelan equine encephalitis. Annu Rev Entomol 49:141-74 (2004) doi:10.1146/annurev.ento.49.061802.123422
